Jerby2010_Liver_Metabolism (BioModels MODEL1009150002): Arginine and Proline Metabolism
Organism: an unnamed organism
20 reactions and 18 genes.

reaction | equation | compartment | EC | gene rule | PMID
proline oxidase (L-proline, NAD) | NAD+ + L-Proline -> 1-Pyrroline-5-carboxylate + 2 H+ + NADH | cytoplasm | 1.5.1.2, 1.5.99.8 | 58510.1 | -
L-glutamate 5-semialdehyde dehydratase, reversible, mitochondrial | L-Glutamate 5-semialdehyde <-> 1-Pyrroline-5-carboxylate + H2O + H+ | mitochondrion | - | - | -
pyrroline-5-carboxylate reductase (m) | 1-Pyrroline-5-carboxylate + 2 H+ + NADH -> NAD+ + L-Proline | mitochondrion | 1.5.1.2, 1.5.99.8 | (5831.1) or (5831.2) | -
Proline dehydrogenase (m) | FAD + L-Proline -> 1-Pyrroline-5-carboxylate + FADH2 + H+ | mitochondrion | 1.5.-.-, 1.5.99.8 | 5625.1 | -
pyrroline-5-carboxylate reductase (m) | 1-Pyrroline-5-carboxylate + 2 H+ + NADPH -> NADP+ + L-Proline | mitochondrion | 1.5.1.2 | (5831.1) or (5831.2) | -
proline oxidase (NAD), mitochondrial | NAD+ + L-Proline -> 1-Pyrroline-5-carboxylate + 2 H+ + NADH | mitochondrion | 1.5.1.2, 1.5.99.8 | 5625.1 | -
Putrescine:oxygen oxidoreductase (deaminating) | H2O + O2 + Putrescine -> 4-Aminobutanal + Hydrogen peroxide + Ammonium | cytoplasm | 1.4.3.10, 1.4.3.22, 1.4.3.6 | (26.1) or (314.1) or (8639.1) or (314.2) | -
L-1-pyrroline-3-hydroxy-5-carboxylate dehydrogenase | L-1-Pyrroline-3-hydroxy-5-carboxylate + 2 H2O + NAD+ -> L-erythro-4-Hydroxyglutamate + H+ + NADH | mitochondrion | 1.2.1.88, 1.5.1, 1.5.1.12 | (8659.1) or (8659.2) | -
L-4-hydroxyglutamate semialdehyde dehydrogenase, mitochondrial | L-4-Hydroxyglutamate semialdehyde + H2O + NAD+ <-> L-erythro-4-Hydroxyglutamate + 2 H+ + NADH | mitochondrion | 1.2.1, 1.2.1.88 | (8659.1) or (8659.2) | -
L-1-Pyrroline-3-hydroxy-5-carboxylate spontaneous conversion to L-4-Hydroxyglutamate semialdehyde, mitochondrial | L-1-Pyrroline-3-hydroxy-5-carboxylate + H2O + H+ <-> L-4-Hydroxyglutamate semialdehyde | mitochondrion | - | - | -
5'-methylthioadenosine phosphorylase | 5-Methylthioadenosine + Phosphate -> 5-Methylthio-5-deoxy-D-ribose 1-phosphate + Adenine | cytoplasm | 2.4.2.28 | 4507.1 | -
5-methylthioribose-1-phosphate isomerase | 5-Methylthio-5-deoxy-D-ribose 1-phosphate <-> 5-Methylthio-5-deoxy-D-ribulose 1-phosphate | cytoplasm | 5.3.1.23 | - | -
5-Methylthio-5-deoxy-D-ribulose 1-phosphate dehydratase | 5-Methylthio-5-deoxy-D-ribulose 1-phosphate -> 2,3-diketo-5-methylthio-1-phosphopentane + H2O | cytoplasm | 4.2.1.109 | - | -
2,3-diketo-5-methylthio-1-phosphopentane degradation reaction | 2,3-diketo-5-methylthio-1-phosphopentane + H2O + O2 -> 2-keto-4-methylthiobutyrate + Formate + 2 H+ + Phosphate | cytoplasm | - | - | -
2-keto-4-methylthiobutyrate transamination | 2-keto-4-methylthiobutyrate + L-Glutamate -> 2-Oxoglutarate + L-Methionine | cytoplasm | 2.6.1.5, 2.6.1.57 | - | -
2-keto-4-methylthiobutyrate transamination | 2-keto-4-methylthiobutyrate + L-Glutamine + H+ -> L-Glutamate + L-Methionine | cytoplasm | - | - | -
Nitric Oxide Synthase (intermediate forming) | L-Arginine + H+ + NADPH + O2 -> H2O + NADP+ + N-(omega)-Hydroxyarginine | cytoplasm | 1.14.13.39 | (4846.1) or (4844.1) or (4842.1) or (4843.2) or (4843.1) or (4845.1) | -
Nitric Oxide Synthase (NO forming) | NADPH + 2 N-(omega)-Hydroxyarginine + 2 O2 -> 2 L-Citrulline + 2 H2O + H+ + NADP+ + 2 Nitric oxide | cytoplasm | 1.14.13.39 | (4846.1) or (4844.1) or (4842.1) or (4843.2) or (4843.1) or (4845.1) | -
Proline dehydrogenase | FAD + L-Proline -> 1-Pyrroline-5-carboxylate + FADH2 + H+ | cytoplasm | 1.5.-.-, 1.5.99.8 | 58510.1 | -
adenosylmethionine decarboxylase | S-Adenosyl-L-methionine + H+ -> S-Adenosylmethioninamine + CO2 | cytoplasm | 4.1.1.50 | 262.1 | -